Type: synthetic organic

Targets:
1. Plasmodium falciparum cleavage and polyadenylation specificity factor subunit 3 (pIC50 7.7; plasmodium falciparum k1; [3H]-hypoxanthine incorporation; PMID 28262680)
2. Plasmodium falciparum cleavage and polyadenylation specificity factor subunit 3 (pIC50 7.2; plasmodium falciparum hb3; [3H]-hypoxanthine incorporation; PMID 28262680)
3. Plasmodium falciparum cleavage and polyadenylation specificity factor subunit 3 [CPSF3] (pIC50 7.3; plasmodium falciparum 3d7; [3H]-hypoxanthine incorporation; PMID 28262680)
4. Plasmodium falciparum cleavage and polyadenylation specificity factor subunit 3 (pIC50 7.4; plasmodium falciparum dd2; [3H]-hypoxanthine incorporation; PMID 28262680)
5. Plasmodium falciparum cleavage and polyadenylation specificity factor subunit 3 (pIC50 7.5; plasmodium falciparum fcr3; [3H]-hypoxanthine incorporation; PMID 28262680)

Ligand: AN3661